Regulon: NagR regulon
Organism: Clostridium perfringens ATCC 13124
Source: RegPrecise 3
Regulator type: Transcription factor
Size: 2 genes in 1 operons
Method: comparative genomics reconstruction; positions are relative to the first gene's start codon
Biological process: N-acetylglucosamine utilization
Regulator family: GntR/Others
Regulator locus tag: CPF_2745
Regulog: NagR - Clostridia-1

Regulated operons:
- nagR-nagB. Site: ATAGTGGTCTAGACAAGTTA at -57 (score 5.5). Genes: nagR (CPF_2745): Transcriptional regulator of N-Acetylglucosamine utilization, GntR family; nagB (CPF_2744): Glucosamine-6-phosphate deaminase (EC 3.5.99.6).
